Reaction: (6R)-10-formyltetrahydrofolate + L-Methionyl-tRNA(Met) = (6S)-5,6,7,8-tetrahydrofolate + N-Formylmethionyl-tRNA(fMet)
Not balanced or not checked.
Compounds:
- (6R)-10-formyltetrahydrofolate (MNXM1102376; chebi:195366), C20H21N7O7, charge -2, SMILES NC1=NC2=C(N[C@@H](CN(C=O)C3=CC=C(C(=O)N[C@@H](CCC(=O)[O-])C(=O)[O-])C=C3)CN2)C(=O)N1
- L-Methionyl-tRNA(Met) (MNXM741323; sabiorkM:3852), C25H38N6O17P2S*2, charge 0, SMILES [*]C1OC(CO)C(OP(=O)(O)OCC2OC([*])C(O)C2OP(=O)(O)OCC2OC(N3C=NC4=C(N)N=CN=C43)C(OC(=O)C(N)CCSC)C2O)C1O
- (6S)-5,6,7,8-tetrahydrofolate (MNXM1103936; chebi:57453), C19H21N7O6, charge -2, SMILES NC1=NC2=C(N[C@@H](CNC3=CC=C(C(=O)N[C@@H](CCC(=O)[O-])C(=O)[O-])C=C3)CN2)C(=O)N1
- N-Formylmethionyl-tRNA(fMet) (MNXM163859; sabiorkM:3831), C21H34NO18P2S*3, charge 0, SMILES [*]C1OC(COP(=O)(O)OC2C(COP(=O)(O)OC3C(CO)OC([*])C3O)OC([*])C2O)C(OC(=O)C(CCSC)NC=O)C1O

The same reaction in each source database:
- SABIO-RK: 10-Formyltetrahydrofolate + L-Methionyl-tRNA(Met) = 5,6,7,8-Tetrahydrofolate + N-Formylmethionyl-tRNA(fMet)

Names: methionyl-tRNA formyltransferase
EC numbers: 2.1.2.9 (methionyl-tRNA formyltransferase)
Source identifiers: SABIO-RK 350
MetaNetX MNXR132705
